A drug

Properties:
Formula: C10H17N3O6S
Exact mass: 307.0838
Mol weight: 307.33

Efficacy:
Antidote

Name of this drug: Glutathione (JP18)
KEGG drug D00014
Also called: Glutathione (reduced type); Tathion (TN)

Classification:
Anatomical Therapeutic Chemical (ATC) classification > V VARIOUS > V03 ALL OTHER THERAPEUTIC PRODUCTS > V03A ALL OTHER THERAPEUTIC PRODUCTS > V03AB Antidotes > V03AB32 Glutathione
Therapeutic category of drugs in Japan > 3  Agents affecting metabolism > 39  Other agents affecting metabolism > 392  Antidotes > 3922  Glutathiones
Drugs listed in the Japanese Pharmacopoeia > Chemicals

Comment:
Same as: C00051
Therapeutic category: 3922
ATC code: V03AB32
Chemical structure group: DG01158
Product (DG01158): D00014<JP>

Cross-references:
CAS: 70-18-8
PubChem: 7847082
PDB-CCD: GSH[PDBj] VDW[PDBj]
LigandBox: D00014
NIKKAJI: J10.686K
